OR5AC2 (Homo sapiens): relations recorded in Comparative Toxicogenomics Database

OR5AC2 is affected by aristolochic acid A [PMID 33212167]; benzo[a]pyrene [PMID 27901495].